L-histidine biosynthesis in Bifidobacterium adolescentis (strain ATCC 15703 / DSM 20083 / NCTC 11814 / E194a)

Class: Amino-acid biosynthesis

Sub-pathway: L-histidine from 5-phospho-alpha-D-ribose 1-diphosphate
Step 1 of 9: ATP phosphoribosyltransferase, gene hisG (BAD_0795), UniProt A1A1J3, EC 2.4.2.17
  1-(5-phospho-beta-D-ribosyl)-ATP + diphosphate = 5-phospho-alpha-D-ribose 1-diphosphate + ATP [RHEA:18473]
  Cofactors: Mg(2+)
  Regulation: Feedback inhibited by histidine.
  Location: Cytoplasm
  Function: Catalyzes the condensation of ATP and 5-phosphoribose 1-diphosphate to form N'-(5'-phosphoribosyl)-ATP (PR-ATP). Has a crucial role in the pathway because the rate of histidine biosynthesis seems to be controlled primarily by regulation of HisG enzymatic activity.
  Evidence for the pathway: by sequence model
Step 2 of 9: Phosphoribosyl-ATP pyrophosphatase, gene hisE (BAD_0794), UniProt A1A1J2, EC 3.6.1.31
  1-(5-phospho-beta-D-ribosyl)-ATP + H2O = 1-(5-phospho-beta-D-ribosyl)-5'-AMP + diphosphate + H(+) [RHEA:22828]
  Location: Cytoplasm
  Evidence for the pathway: by sequence model
Step 3 of 9: Phosphoribosyl-AMP cyclohydrolase, gene hisI (BAD_0788), UniProt A1A1I6, EC 3.5.4.19
  1-(5-phospho-beta-D-ribosyl)-5'-AMP + H2O = 1-(5-phospho-beta-D-ribosyl)-5-[(5-phospho-beta-D-ribosylamino)methylideneamino]imidazole-4-carboxamide [RHEA:20049]
  Cofactors: Mg(2+), Zn(2+)
  Location: Cytoplasm
  Evidence for the pathway: by sequence model
Step 4 of 9: 1-(5-phosphoribosyl)-5-[(5-phosphoribosylamino)methylideneamino] imidazole-4-carboxamide isomerase, gene hisA (BAD_1124), UniProt A1A2H2, EC 5.3.1.16
  1-(5-phospho-beta-D-ribosyl)-5-[(5-phospho-beta-D-ribosylamino)methylideneamino]imidazole-4-carboxamide = 5-[(5-phospho-1-deoxy-D-ribulos-1-ylimino)methylamino]-1-(5-phospho-beta-D-ribosyl)imidazole-4-carboxamide [RHEA:15469]
  Location: Cytoplasm
  Evidence for the pathway: by sequence model
Step 5 of 9: Imidazole glycerol phosphate synthase subunit HisF, gene hisF (BAD_0787), UniProt A1A1I5, EC 4.3.2.10
  5-[(5-phospho-1-deoxy-D-ribulos-1-ylimino)methylamino]-1-(5-phospho-beta-D-ribosyl)imidazole-4-carboxamide + L-glutamine = D-erythro-1-(imidazol-4-yl)glycerol 3-phosphate + 5-amino-1-(5-phospho-beta-D-ribosyl)imidazole-4-carboxamide + L-glutamate + H(+) [RHEA:24793]
  Location: Cytoplasm
  Evidence for the pathway: by sequence model
Step 6 of 9: Imidazoleglycerol-phosphate dehydratase, gene hisB (BAD_1127), UniProt A1A2H5, EC 4.2.1.19
  D-erythro-1-(imidazol-4-yl)glycerol 3-phosphate = 3-(imidazol-4-yl)-2-oxopropyl phosphate + H2O [RHEA:11040]
  Location: Cytoplasm
  Evidence for the pathway: by sequence model
Step 7 of 9: Histidinol-phosphate aminotransferase, gene hisC (BAD_1128), UniProt A1A2H6, EC 2.6.1.9
  L-histidinol phosphate + 2-oxoglutarate = 3-(imidazol-4-yl)-2-oxopropyl phosphate + L-glutamate [RHEA:23744]
  Cofactors: pyridoxal 5'-phosphate
  Evidence for the pathway: by sequence model
